Organism: Mus musculus
Source: PhosphoSitePlus regulatory sites

Modified sites with a known effect (1):
- S367 phosphorylation: AVQELSGsILTSEDP | domain Presenilin | function: molecular association, regulation | process: autophagy, induced | protein binding: ANXA2 (induced) | PMID 28533411

Protein: Psen1 (presenilin 1)
Protein type: Cell surface; EC 3.4.23.-; Membrane protein, integral; Membrane protein, multi-pass; Mitochondrial; Protease
UniProt: P49769
